Organism: Streptococcus gordonii (strain Challis / ATCC 35105 / BCRC 15272 / CH1 / DL1 / V288)

Sub-pathway: D-glyceraldehyde 3-phosphate and glycerone phosphate from D-glucose
Step 2 of 4: Glucose-6-phosphate isomerase, gene pgi (SGO_0154), UniProt A8AUL5, EC 5.3.1.9
  alpha-D-glucose 6-phosphate = beta-D-fructose 6-phosphate [RHEA:11816]
  Location: Cytoplasm
  Function: Catalyzes the reversible isomerization of glucose-6-phosphate to fructose-6-phosphate.
  Evidence for the pathway: by sequence model
Step 3 of 4: ATP-dependent 6-phosphofructokinase, gene pfkA (SGO_1340), UniProt A8AXW1, EC 2.7.1.11
  beta-D-fructose 6-phosphate + ATP = beta-D-fructose 1,6-bisphosphate + ADP + H(+) [RHEA:16109]
  Cofactors: Mg(2+)
  Regulation: Allosterically activated by ADP and other diphosphonucleosides, and allosterically inhibited by phosphoenolpyruvate.
  Location: Cytoplasm
  Evidence for the pathway: by sequence model

Sub-pathway: D-glyceraldehyde 3-phosphate from glycerone phosphate
Step 1 of 1: Triosephosphate isomerase, gene tpiA (SGO_0762), UniProt A8AWA1, EC 5.3.1.1
  D-glyceraldehyde 3-phosphate = dihydroxyacetone phosphate [RHEA:18585]
  Location: Cytoplasm
  Function: Involved in the gluconeogenesis. Catalyzes stereospecifically the conversion of dihydroxyacetone phosphate (DHAP) to D-glyceraldehyde-3-phosphate (G3P).
  Evidence for the pathway: by sequence model

Sub-pathway: pyruvate from D-glyceraldehyde 3-phosphate
Step 2 of 5: Phosphoglycerate kinase, gene pgk (SGO_0209), UniProt A8AUR9, EC 2.7.2.3
  (2R)-3-phosphoglycerate + ATP = (2R)-3-phospho-glyceroyl phosphate + ADP [RHEA:14801]
  Location: Cytoplasm
  Evidence for the pathway: by sequence model
Step 3 of 5: 2,3-bisphosphoglycerate-dependent phosphoglycerate mutase, gene gpmA (SGO_0704), UniProt A8AW46, EC 5.4.2.11
  (2R)-2-phosphoglycerate = (2R)-3-phosphoglycerate [RHEA:15901]
  Evidence for the pathway: by sequence model
Step 4 of 5: Enolase, gene eno (SGO_1426), UniProt A8AY46, EC 4.2.1.11
  (2R)-2-phosphoglycerate = phosphoenolpyruvate + H2O [RHEA:10164]
  Cofactors: Mg(2+)
  Location: Cytoplasm. Secreted. Cell surface
  Function: Catalyzes the reversible conversion of 2-phosphoglycerate (2-PG) into phosphoenolpyruvate (PEP). It is essential for the degradation of carbohydrates via glycolysis.
  Evidence for the pathway: by sequence model

Pathway: glycolysis (carbohydrate degradation) in Streptococcus gordonii (strain Challis / ATCC 35105 / BCRC 15272 / CH1 / DL1 / V288).
